RING1: pathway-derived functional interactions
Reactome functional interaction network. Organism: Homo sapiens.

- RING1 acts on [catalysis, shared input] SUMO1, UBE2I.
- RING1 acts on [catalysis] CASP8AP2, CETN2, CTBP1, DNMT3A, HNRNPK, SUMO2, SUMO3.
- RING1 inhibits (-) and is acted on by [activation, inhibition] KDM6B.
- RING1 is acted on by [catalysis] MAPK11, MAPK14, MAPKAPK3.
- RING1 is functionally linked, without direction, to [same complex, shared input] CBX3, E2F6, EHMT1, EHMT2, H3-3A, H3C1, H3C15, H4C1, L3MBTL2, MAX, MGA, PCGF6, TFDP1.
- RING1 is functionally linked, without direction, to [same complex] AUTS2, BMI1, CBX2, CBX4, CBX6, CBX8, COMMD3, CSNK2A1, CSNK2A2, CSNK2B, PCGF2, PCGF5, PHC1, PHC2, PHC3, RNF2, RYBP, SCMH1, YAF2.